Organism: Pseudomonas fluorescens (strain SBW25)

Sub-pathway: phosphatidylethanolamine from CDP-diacylglycerol
Step 2 of 2: Phosphatidylserine decarboxylase proenzyme, gene psd (PFLU_0505), UniProt C3KDM6, EC 4.1.1.65
  a 1,2-diacyl-sn-glycero-3-phospho-L-serine + H(+) = a 1,2-diacyl-sn-glycero-3-phosphoethanolamine + CO2 [RHEA:20828]
  Cofactors: pyruvate
  Location: Cell membrane; Peripheral membrane protein
  Evidence for the pathway: by sequence model

Pathway: phosphatidylethanolamine biosynthesis (phospholipid metabolism) in Pseudomonas fluorescens (strain SBW25).
